ANOS1: pathway-derived functional interactions
Reactome functional interaction network. Organism: Homo sapiens.

ANOS1 acts on [activation, same complex, shared input] FGFR1.
ANOS1 inhibits (-) [inhibition] FGF2, GIPC1, TGFBR3.
ANOS1 is acted on by [expression control] FOS.
ANOS1 is functionally linked, without direction, to [activation, inhibition] FGF1, FGF17, FGF20, FGF23, FGF4, FGF5, FGF6, FGF8, FGF9.